Fe(III)dicitrate in Faecalibacterium prausnitzii
Subsystem of OptFlux repository model iFap484, a genome-scale metabolic model of Faecalibacterium prausnitzii. It holds 1 reaction and 9 genes.

1. iron transport from ferric-dicitrate via ABC system (periplasm)
   ATP_C10H16N5O13P3 [cytosol] + H2O_H2O [cytosol] + Fe(III)dicitrate_C12H10FeO14 [extraorganism] → ADP_C10H15N5O10P2 [cytosol] + H+ [cytosol] + Phosphate_H3O4P [cytosol] + 2 Citrate_C6H8O7 [cytosol] + Fe3+_Fe [cytosol]
   Genes: FAEPRAA2165_01461 and FAEPRAA2165_02911 and FAEPRAA2165_03107 and FAEPRAA2165_01462 and FAEPRAA2165_01463 and FAEPRAA2165_02910 and FAEPRAA2165_03110 and FAEPRAA2165_01464 and FAEPRAA2165_03108